Organism: Leptospira biflexa serovar Patoc (strain Patoc 1 / ATCC 23582 / Paris)

Sub-pathway: 7,8-dihydroneopterin triphosphate from GTP
Step 1 of 1: GTP cyclohydrolase 1, gene folE (LEPBI_I3451), UniProt B0SRX6, EC 3.5.4.16
  GTP + H2O = 7,8-dihydroneopterin 3'-triphosphate + formate + H(+) [RHEA:17473]
  Evidence for the pathway: by sequence model

Pathway: 7,8-dihydroneopterin triphosphate biosynthesis (cofactor biosynthesis) in Leptospira biflexa serovar Patoc (strain Patoc 1 / ATCC 23582 / Paris).
